PLD1: innate immunity interactions
Curated in InnateDB. Organism: Homo sapiens.

RHEB interacts with PLD1 (physical association). pull down, kidney cell line, PMID 18550814; affinity chromatography technology, PMID 18550814
ZRANB2 interacts with PLD1 (physical association). anti tag coimmunoprecipitation, epithelial cell, embryonic kidney cell line, PMID 26186194